OptFlux repository model iCM925: Carbon fixation in photosynthetic organisms
Organism: an organism that the file does not name
4 reactions and 11 genes.

reaction | equation | compartment | EC | gene rule | PMID
FBA: Fructose-bisphosphate aldolase | fdp <-> dhap + g3p | cytoplasm | 4.1.2.13 | Cbei_3039 or Cbei_4551 or Cbei_1903 | -
FBA3: Sedoheptulose 1,7-bisphosphate D-glyceraldehyde-3-phosphate-lyase | s17bp <-> dhap + e4p | cytoplasm | 4.1.2, 4.1.2.13 | Cbei_3039 or Cbei_4551 | -
TKT2: Transketolase | f6p + g3p -> e4p + xu5p-D | cytoplasm | 2.2.1.1 | Cbei_4870 or Cbei_4644 or Cbei_4871 or Cbei_0532 or Cbei_2387 or Cbei_4454 | -
FBP: Fructose-bisphosphatase | fdp + h2o -> f6p + pi | cytoplasm | 3.1.3.11 | Cbei_2467 or Cbei_4541 | -

Genes: Cbei_3039, Cbei_4551, Cbei_1903, Cbei_2467, Cbei_4541, Cbei_4870, Cbei_4644, Cbei_4871, Cbei_0532, Cbei_2387, Cbei_4454